Pathway figure: Exploring the Mechanism of Panax notoginseng Saponins against Alzheimer's Disease by Network Pharmacology and Experimental Validation
Paper: Exploring the Mechanism of Panax notoginseng Saponins against Alzheimer's Disease by Network Pharmacology and Experimental Validation. Yixuan Jiang, et al. Evid Based Complement Alternat Med. 2021;2021:5730812. PMC8739172, F4
Candidate Homo sapiens genes, from OCR of the figure and alias matching: MTOR, ACE, TNF, SLC3A2, GRB2, RICTOR, GH2, RHO

Caption: Detailed signaling pathway of mTOR receptor. Targets identified from the 108 common targets were highlighted in red.
